prothiophos
Homo sapiens, Comparative Toxicogenomics Database, MeSH C032072

Prothiophos results in increased activity of protein:
- ESR1, ESR2 (PMID 15064155)
- NR1I3 (PMID 28927721)

Prothiophos metabolite affects the activity of protein:
- TP53 (PMID 35435491)

Interactions in context:
- Dihydrotestosterone inhibits the reaction [prothiophos results in increased activity of AR protein] (PMID 15064155)
- prothiophos binds to and results in increased activity of NR1I2 protein (PMID 21115097)
